# NHERF1-NPT2A-EZR complex

Organism: Homo sapiens
Source: CORUM
Cell line: OKH cells (a subclone of opossum kidney (OK)), transfected
Purification: anti tag coimmunoprecipitation
Reference: PMID 22628548

The NHERF1 ternary complex is required for PTH (parathyroid hormone)-sensitive Pi (phosphate) transport. Mutations in Npt2a, NHERF1, or ezrin that interfere with theformation of the ternary complex or its phosphorylation impedes the normal function and regulatory influence of PTH.

Subunits (3):
- EZR (ezrin): Ezrin
- NHERF1 (NHERF family PDZ scaffold protein 1): Na(+)/H(+) exchange regulatory cofactor NHE-RF1
- SLC34A1 (solute carrier family 34 member 1): Sodium-dependent phosphate transport protein 2A

Synonyms: Npt2a-NHERF1-ezrin complex
Functions: phosphate ion transport; cellular response to parathyroid hormone stimulus
Disease: The failure to assemble and regulate the Npt2a-NHERF1-ezrin ternary complex is responsible for the loss of function of the NHERF1 mutants and defines a novel molecular mechanism of PTH (parathyroid hormone) resistance and hyperphosphaturia.
